Reaction class: C1b-C2y:*-C7a:C1y+C4a-C1y+C2x; C1x-C1y:N1y+*+*-*+O2a+O2x:C1y-C1y; C4a-C2x:*-*:C1b+O4a-C2y+O2x; N1y-N1x:C1x-*:C1x+C1y-C1x+C1y; O4a-O2x:*-C1y:C4a-C2x
KEGG reaction class RC02202 (atom-type changes at the reaction centre, the different atoms and the matched atoms)

Substrate-product pairs
3-alpha(S)-Strictosidine / Corynantheal

Reactions
3-alpha(S)-Strictosidine <=> Corynantheal (R08496)

Pathways
Biosynthesis of various alkaloids (rn00996)
